Predicted canonical pathways associated with the differentially expressed proteins in the female cohort are shown in (a)
Multi-Omics Alterations in Rat Kidneys upon Chronic Glyphosate Exposure. Favour Chukwubueze, et al. Biomolecules. 2025 Oct;15(10). PMC12564323, F6

Predicted canonical pathways associated with the differentially expressed proteins in the female cohort are shown in (a). The activated pathways include cachexia signaling pathway, neutrophil degranulation pathway, class I MHC-mediated antigen processing and presentation pathway, integrin signaling pathway, and ribosomal quality control pathway. (b,c) present the key upstream transcription regulators and related diseases and functions identified in the female cohort. Orange color depicts activation, while blue represents inhibition. (d) displays boxplots highlighting several significantly altered proteins involved in the pathways, diseases, and functions in the female cohort (*—p-value < 0.05; **—p-value < 0.01)

Automatic matches of the figure's words to Homo sapiens gene names (unchecked): FGA, HP, UQCRC1, SDHA, CAPNS1, ARPC5, ACTB, AZGP1, PNP, AHSG, PSMA6, HSPA5, RACK1, CANX, RPS2, PHB1, XPNPEP2, ARF1, ATP1A1, NFE2L2, TEAD1, STAT3, NDUFA10, TPM1, FALEC, SLC3A1, MED23, HSD17B4, EEF1A2, GCLM, MACF1, TINAGL1, CALB1, HNRNPF
